LPS lipid A biosynthesis in Persephonella marina (strain DSM 14350 / EX-H1)

Class: Bacterial outer membrane biogenesis

Member: Lipid-A-disaccharide synthase, gene lpxB (PERMA_1354), UniProt C0QR27, EC 2.4.1.182
  a lipid X + a UDP-2-N,3-O-bis[(3R)-3-hydroxyacyl]-alpha-D-glucosamine = a lipid A disaccharide + UDP + H(+) [RHEA:67828]
  Evidence for the pathway: by sequence model
